Organism: Arabidopsis thaliana
Source: UbiBrowser, known E3 ligase substrates

Substrates (6):
- EIF4A1 (eukaryotic translation initiation factor 4A1): PMID 31824527
- RPS9 (ribosomal protein S9): PMID 31824527
- EIF3A (eukaryotic translation initiation factor 3A): PMID 31824527
- FUG1 (Translation initiation factor 2, small GTP-binding protein): PMID 31824527
- EIF3G1 (eukaryotic translation initiation factor 3G1): PMID 31824527
- EIF3C (eukaryotic translation initiation factor 3C): PMID 31824527

E3 family: Other
E3 ubiquitin ligase: TaMAB2
